MetaCyc pathway: L-glutamine biosynthesis I

1 reaction in ModelSEED biochemistry, ordered through shared intermediates.

1. rxn00187 | L-Glutamate:ammonia ligase (ADP-forming) | ATP + NH3 + L-Glutamate <=> ADP + Phosphate + L-Glutamine + H+ | EC 6.3.1.2; dG'0 -4.1 +/- 0.6 kcal/mol (openTECR)

Classes: Ammonia Assimilation; L-glutamate Biosynthesis; L-glutamine Biosynthesis; Nitrate Reduction; Nitrogen Compound Metabolism; Proteinogenic Amino Acid Biosynthesis; Inorganic Nutrient Metabolism; Amino Acid Biosynthesis; Metabolic Clusters; Degradation/Utilization/Assimilation

Contained in: ammonia assimilation cycle II; ammonia assimilation cycle I; ammonia assimilation cycle III; nitrate reduction II (assimilatory); superpathway of ammonia assimilation (plants); nitrate reduction VI (assimilatory); nitrate reduction V (assimilatory); L-glutamate and L-glutamine biosynthesis; L-glutamine biosynthesis III